SLC9C1 (Homo sapiens): relations recorded in HumanCyc
Pathway Commons derived these pairs by rule from the database's reactions. Any PMIDs belong to those reactions, and may not test the pair.

SLC9C1 catalyses a step that follows the step catalysed by ATP1A1 [PMID 2430951, 2477373, 2559024, 2838329, 8798450, 8918259 and 8 more]; ATP1A2 [PMID 2430951, 2477373, 2559024, 2838329, 8798450, 8918259 and 8 more]; ATP1A3 [PMID 2430951, 2477373, 2559024, 2838329, 8798450, 8918259 and 8 more]; ATP1A4 [PMID 2430951, 2477373, 2559024, 2838329, 8798450, 8918259 and 8 more]; ATP1B1 [PMID 2430951, 2477373, 2559024, 2838329, 8798450, 8918259 and 8 more]; ATP1B2 [PMID 2430951, 2477373, 2559024, 2838329, 8798450, 8918259 and 8 more]; ATP1B3 [PMID 2430951, 2477373, 2559024, 2838329, 8798450, 8918259 and 8 more]; FXYD2 [PMID 2430951, 2477373, 2559024, 2838329, 8798450, 8918259 and 8 more]; NKAIN1; NKAIN2; NKAIN3; NKAIN4; SLC24A2; SLC24A3; SLC24A4; SLC24A5; SLC8A1; SLC8A2.
SLC9C1 catalyses a step that precedes the step catalysed by ATP1A1; ATP1A2; ATP1A3; ATP1A4; ATP1B1; ATP1B2; ATP1B3; FXYD2; NKAIN1; NKAIN2; NKAIN3; NKAIN4; SLC24A2; SLC24A3; SLC24A4; SLC24A5; SLC8A1; SLC8A2.
SLC9C1 controls transport of the chemical sodium(1+) [PMID 14634667].